atp2a1 (ZFIN:ZDB-GENE-020905-1)
Organism: Danio rerio
Type: Gene Ontology causal activity model

Annotated activities:
- atp2a1 acts causally upstream of or within regulation of muscle contraction [mutant phenotype: PMID 15581877]
- atp2a1 acts causally upstream of or within negative regulation of muscle contraction [mutant phenotype: PMID 15469975]
- atp2a1 acts causally upstream of or within relaxation of skeletal muscle [mutant phenotype: PMID 15469975]
- atp2a1 acts causally upstream of or within intracellular calcium ion homeostasis [mutant phenotype: PMID 15581877]
- atp2a1 acts causally upstream of or within response to mechanical stimulus [mutant phenotype: PMID 15581877]